MNXR174961: oligopeptide-transporting ATPase

Reaction: L-alanyl-L-threonine (MNXM1369385) [side 1] + H(+) (MNXM1) [side 1] + ADP (MNXM40333) [side 1] + phosphate (MNXM9) [side 1] = L-alanyl-L-threonine (MNXM1369385) [side 2] + ATP (MNXM3) [side 1] + H2O (WATER) [side 1]
Mass and charge balanced. Transport between compartments.
Compounds:
- L-alanyl-L-threonine (MNXM1369385; chebi:74390), C7H14N2O4, charge 0, SMILES C[C@H]([NH3+])C(=O)N[C@H](C(=O)[O-])[C@@H](C)O
- H(+) (MNXM1; mnx:PROTON), H, charge 1, SMILES [H+]
- ADP (MNXM40333; chebi:456216), C10H12N5O10P2, charge -3, SMILES NC1=NC=NC2=C1N=CN2[C@@H]1O[C@H](COP(=O)([O-])OP(=O)([O-])[O-])[C@@H](O)[C@H]1O
- phosphate (MNXM9; chebi:43474), HO4P, charge -2, SMILES [H]OP(=O)([O-])[O-]
- ATP (MNXM3; chebi:30616), C10H12N5O13P3, charge -4, SMILES NC1=NC=NC2=C1N=CN2[C@@H]1O[C@H](COP(=O)([O-])OP(=O)([O-])OP(=O)([O-])[O-])[C@@H](O)[C@H]1O
- H2O (WATER; mnx:WATER), H2O, charge 0, SMILES [H]O[H]
EC numbers: 3.6.3.23 (Transferred entry: 7.4.2.6)

The same reaction in each source database:
- ModelSEED rxn18649 (oligopeptide-transporting ATPase; 3.6.3.23-RXN.ce.metaexp.CPD-13397_CPD-13397; ATP phosphohydrolase (oligopeptide-importing); oligopeptide permease): H2O [inside] + ATP [inside] + ala-thr [outside] = ADP [inside] + Phosphate [inside] + H+ [inside] + ala-thr [inside]
